nitrobenzene nitroreductase
KEGG ortholog K15057
Symbol: nbzA
EC: 1.7.1.16

## Reactions catalysed
Nitrosobenzene + NADPH + H+ <=> Hydroxylaminobenzene + NADP+ (R05400)
Nitrobenzene + NADPH + H+ <=> Nitrosobenzene + NADP+ + H2O (R05401)

## Pathways
Aminobenzoate degradation (map00627)
Microbial metabolism in diverse environments (map01120)

## Functional classification
Enzymes > 1. Oxidoreductases > 1.7  Acting on other nitrogenous compounds as donors > 1.7.1  With NAD+ or NADP+ as acceptor > 1.7.1.16  nitrobenzene nitroreductase

## Cross-references
RN: R05400 R05401
GO: 0018546

## References
Park HS and Kim HS. Identification and characterization of the nitrobenzene catabolic plasmids pNB1 and pNB2 in Pseudomonas putida HS12. J Bacteriol 182:573-80 (2000) doi:10.1128/JB.182.3.573-580.2000
